Pentachlorophenol
Folsomia candida, Comparative Toxicogenomics Database, MeSH D010416

Pentachlorophenol results in decreased expression of mRNA:
- GST, MF-CPA, RPL29, UBA2 (PMID 25703271)

Pentachlorophenol results in increased expression of mRNA:
- BET1 (PMID 25703271)

Pentachlorophenol affects the expression of mRNA:
- UBA2 (PMID 25703271)
